Clstn3 (MGI:MGI:2178323)
GO-CAM causal activity model. Organism: Mus musculus.

Annotated activities:
- Clstn3 acts causally upstream of or within synaptic transmission, glutamatergic (occurs in CA1 pyramidal cell layer) [PMID 24094106]
- Clstn3 acts causally upstream of or within synapse assembly (occurs in CA1 pyramidal cell layer) [PMID 24094106]
- Clstn3 acts causally upstream of or within synapse assembly (occurs in dentate gyrus) [PMID 24094106]
- Clstn3 acts causally upstream of or within synaptic transmission, GABAergic (occurs in CA1 pyramidal cell layer) [PMID 24094106]
- Clstn3 acts causally upstream of or within synapse assembly [PMID 24094106]
- Clstn3 has protein binding; input Nrxn1 [PMID 24094106]
Other statements:
- Clstn3 (located in cell surface) [PMID 24613359]
- Clstn3 (located in postsynaptic density) [PMID 24613359]
- Clstn3 (located in postsynaptic membrane) [PMID 12498782]
- Clstn3 (part of protein-containing complex) [PMID 24613359]